ZNF337-AS1 (Homo sapiens): relations recorded in Comparative Toxicogenomics Database

ZNF337-AS1 is affected by Aflatoxin B2 alpha [PMID 30157460]; CH-223191 [PMID 28655636]; aflatoxin B1 [PMID 30157460]; benzo[a]pyrene [PMID 30157460].